Type: peptide

Targets:
1. δ receptor [Oprd1] (agonist, full agonist; pKi 8.4; mouse; PMID 8114680)
2. δ receptor [OPRD1] (agonist, full agonist; pKi 8.7; human; PMID 9686407)
3. κ receptor [Oprk1] (agonist, full agonist; pKi 6.0; rat; PMID 8234341)
4. μ receptor [OPRM1] (agonist, partial agonist; pKi 8.1; human; PMID 9686407)

Ligand: [Leu]enkephalin